Pathway: UDP-N-acetyl-alpha-D-glucosamine biosynthesis
Organism: Pongo abelii (Sumatran orangutan) (Pongo pygmaeus abelii)

Class: Nucleotide-sugar biosynthesis

Sub-pathway: N-acetyl-alpha-D-glucosamine 1-phosphate from alpha-D-glucosamine 6-phosphate (route I)
Step 1 of 2: Glucosamine 6-phosphate N-acetyltransferase, gene GNPNAT1, UniProt Q5RAL9, EC 2.3.1.4
  D-glucosamine 6-phosphate + acetyl-CoA = N-acetyl-D-glucosamine 6-phosphate + CoA + H(+) [RHEA:10292]
  Location: Golgi apparatus membrane; Peripheral membrane protein. Endosome membrane; Peripheral membrane protein

Sub-pathway: alpha-D-glucosamine 6-phosphate from D-fructose 6-phosphate
Step 1 of 1: Glucosamine-6-phosphate deaminase 1, gene GNPDA1, UniProt Q5R8T8, EC 3.5.99.6
  alpha-D-glucosamine 6-phosphate + H2O <=> beta-D-fructose 6-phosphate + NH4(+) [RHEA:12172]
  Regulation: Allosterically activated by N-acetylglucosamine-6-phosphate (GlcNAc6P).
  Location: Cytoplasm
  Function: Catalyzes the reversible conversion of alpha-D-glucosamine 6-phosphate (GlcN-6P) into beta-D-fructose 6-phosphate (Fru-6P) and ammonium ion, a regulatory reaction step in de novo uridine diphosphate-N-acetyl-alpha-D-glucosamine (UDP-GlcNAc) biosynthesis via hexosamine pathway. Deamination is coupled to aldo-keto isomerization mediating the metabolic flux from UDP-GlcNAc toward Fru-6P. At high ammonium level can drive amination and isomerization of Fru-6P toward hexosamines and UDP-GlcNAc synthesis (By similarity). Has a role in fine tuning the metabolic fluctuations of cytosolic UDP-GlcNAc and their effects on hyaluronan synthesis that occur during tissue remodeling (By similarity). Seems to trigger calcium oscillations in mammalian eggs. These oscillations serve as the essential trigger for egg activation and early development of the embryo (By similarity).
  Evidence for the pathway: by similarity
